Automatic matches of the figure's words to Homo sapiens gene names (unchecked): GSK3B, JAK2, MMP2, CCND1, STAT3, MMP9, PCNA, MUC2, SNHG16, MUC5AC, MUC4, SPDEF, PRDM16, EGFR

Caption: Schematic diagram of signaling pathways other mucins involved in non-small cell lung cancer. MUC5AC implicated in activating FAK and AKT pathways. MUC4 promote the proliferation and metastasis of lung cancer through regulation cell cycle related genes and EMT. MUC16 regulated the transcription of TSPYL5 via JAK/STAT3 and P53 pathways. Moreover, EGFR regulated the MUC2/5 AC expression through ERK pathway
Paper: Comprehensive analysis of the mechanism and treatment significance of Mucins in lung cancer. Yue Ning, et al. J Exp Clin Cancer Res. 2020;39:162. PMC7433199, F3
Pathway figure: Signaling pathways other mucins involved in non-small cell lung cancer
